Rad5 Template Switch Pathway of DNA Damage Tolerance Determines Synergism between Cisplatin and NSC109268 in Saccharomyces cerevisiae
Rad5 Template Switch Pathway of DNA Damage Tolerance Determines Synergism between Cisplatin and NSC109268 in Saccharomyces cerevisiae . Dilip Jain, et al. PLoS One. 2013;8(10):e77666. PMC3795065, F5

(A) Wild-type and (B) rad5∆ cells are compared following treatment with CP (80 μM), NSC109268 (0.7 µM) or the combination thereof. The indicated time in minutes to reach 40% G2/M phase cells is selected as a measure to compare S-phase extension in the different cultures. See for individual FACS profiles.
